Quantitative proteomics by SWATH-MS reveals sophisticated metabolic reprogramming in hepatocellular carcinoma tissues
Quantitative proteomics by SWATH-MS reveals sophisticated metabolic reprogramming in hepatocellular carcinoma tissues. Yanyan Gao, et al. Sci Rep. 2017;7:45913. PMC5381110, F6

Ten enzymes involved in serine, glycine and sarcosine metabolic pathway were differentially expressed in our study and all were down-regulated. The down-regulated proteins are shown in blue.

Candidate Homo sapiens genes, from OCR of the figure and alias matching: PHGDH, SHMT1, GCSH, GLDC, GLYAT, GNMT, SARDH, DMGDH
